rottlerin
Cricetulus griseus, Comparative Toxicogenomics Database, MeSH C085746

Effects on cell and tissue processes:
- rottlerin inhibits the reaction [Cadmium results in decreased cell population proliferation], in CHO Cells (PMID 11749125)
